Cyproheptadine H1-Antihistamine Action
Source: PathBank, through Pathway Commons. Organism: Homo sapiens.
Genes (8): GNAQ, GNB1, GNG2, HRH1, ITPR1, NFKB1, PLCB1, PRKCB
Small molecules (5): 1,2-diacyl-sn-glycerol; 1-phosphatidyl-1D-myo-inositol 4,5-bisphosphate; 1D-myo-inositol 1,4,5-trisphosphate; calcium(2+); histamine
The pairs below are inferred automatically from reactions and complexes. Any citations are for those, not for the pair itself.

Network:
histamine affects HRH1 [PMID 2419744, 11238657, 12147327, 16354729, 18360087, 23333628].
1-phosphatidyl-1D-myo-inositol 4,5-bisphosphate is consumed under control of PLCB1 [PMID 11672421, 11752597, 15219998, 15343367, 17376402].
1-phosphatidyl-1D-myo-inositol 4,5-bisphosphate is used to produce 1D-myo-inositol 1,4,5-trisphosphate [PMID 7486687, 10579907, 11399424, 11672421, 11752597, 13678960 and 5 more]; 1,2-diacyl-sn-glycerol.
PLCB1 controls production of 1D-myo-inositol 1,4,5-trisphosphate [PMID 1319997, 1328213, 1708307, 2558572, 3144974, 7683662 and 35 more]; 1,2-diacyl-sn-glycerol [PMID 1333955, 1374290, 1376928, 1599430, 1644792, 1705565 and 20 more].
ITPR1 controls transport of the chemical calcium(2+) [PMID 1693919, 11413485, 12471263, 15545263, 16920709, 17429043 and 5 more].
Found in complexes with one another: GNAQ, GNB1, GNG2, HRH1 [PMID 7972043, 9238069, 10518015, 15004227, 15782186, 16099817 and 3 more].
GNAQ interacts with PLCB1 [PMID 11753430, 12193606, 16754659].
NFKB1 interacts with PRKCB.